A lipid-related gene of Arabidopsis thaliana (LIPID MAPS Proteome Database).

Function: May be involved in the transport of sterols. {ECO:0000250}.
Similarity: Belongs to the OSBP family. {ECO:0000305}.
Tissue Specificity: Expressed in roots, stems and flowers. {ECO:0000269 PubMed:16897474}.
GO function: lipid binding (IEA)
GO process: lipid transport (IEA)
Domains: Oxysterol-binding protein

Name of this entry: ORP4A, OSBP(oxysterol binding protein)-related protein 4A (Arabidopsis thaliana).